Pathway figure: The role of AMPK in class IIa histone deacetylases traffic in rat soleus muscle at the initial stages of gravitational unloading
Paper: AMP-Activated Protein Kinase as a Key Trigger for the Disuse-Induced Skeletal Muscle Remodeling. Natalia A. Vilchinskaya, et al. Int J Mol Sci. 2018 Nov;19(11):3558. PMC6274864, F3

Caption: The role of AMPK in class IIa histone deacetylases traffic in rat soleus muscle at the initial stages of gravitational unloading (modified from []). (A): active muscle; (B): inactive muscle. Time-course studies on the MyHCI (β) expression demonstrate that a reduction in MyHCI (β) mRNA expression begins on the first day of unloading and then steadily decreases during, at least, two weeks of hindlimb unloading [,]. As shown in dominant-negative AMPK mutants, AMPK has no effect on the expression of slow MyHC after 14-day unloading []. It is clear that an experiment with transgenic animals does not allow for tracing the effect of AMPK on the expression of MyHC at the different time-points of unloading. However, the results of this experiment indicate that the decrease in the expression of slow isoform of MyHC after the completion of the initial stage of hindlimb unloading is determined not by AMPK, but by some other mechanisms, for example, via inhibition of the calcineurin/ Nuclear factor of activated T-cells (NFAT) signaling pathway [,].
